# DCDC2
Type: protein
Organism: Homo sapiens
Identifier: Q9UHG0
Protein name: Doublecortin domain-containing protein 2

Curated causal relations that act on it:
EHF (ETS homologous factor) represses the expression of DCDC2 by transcriptional regulation (indirect).
  Evidence (PMID 22733135): Mechanistically, we found that the ETS transcription factor ESE3/EHF, which is expressed in normal prostate and frequently lost in prostate tumors, maintained DCDC2 repressed by binding to a novel identified ETS binding site in the gene promoter.